Hectd1 (MGI:MGI:2384768)
Organism: Mus musculus
Type: Gene Ontology causal activity model

Annotated activities:
- Hectd1 acts causally upstream of or within ventricular septum development [PMID 25807483]
- Hectd1 acts causally upstream of or within heart valve development [PMID 25807483]
- Hectd1 acts causally upstream of or within protein autoubiquitination (input Hectd1; output PR:000044487) [PMID 22431752]
- Hectd1 acts causally upstream of or within spongiotrophoblast differentiation (occurs in chorioallantoic placenta) [PMID 24855001]
- Hectd1 acts causally upstream of or within trophoblast giant cell differentiation (occurs in chorioallantoic placenta) [PMID 24855001]
- Hectd1 acts causally upstream of or within negative regulation of protein localization to plasma membrane [PMID 22431752]
- Hectd1 acts causally upstream of or within protein K63-linked ubiquitination (occurs in head mesenchyme; input Hsp90aa1; output PR:000044494) [PMID 22431752]
- Hectd1 acts causally upstream of or within neural tube closure (occurs in head) [PMID 9636176]
- Hectd1 acts causally upstream of or within aorta development [PMID 25807483]
- Hectd1 acts causally upstream of or within natural killer cell differentiation (occurs in decidua) [PMID 24855001]
- Hectd1 acts causally upstream of or within protein K63-linked ubiquitination (input Hectd1; output PR:000044487) [PMID 22431752]
- Hectd1 acts causally upstream of or within neural tube closure [PMID 15755804]
- Hectd1 acts causally upstream of or within protein K63-linked ubiquitination (input Hsp90aa1; output PR:000044494) [PMID 22431752]
- Hectd1 acts causally upstream of or within embryonic placenta development (occurs in chorioallantoic placenta) [PMID 24855001]
- Hectd1 has protein binding; input Hsp90aa1 [PMID 22431752]
- Hectd1 has ubiquitin protein ligase activity [PMID 22431752]